Kinetic measurements of one enzymatic reaction
Homo sapiens: 3alpha-hydroxysteroid dehydrogenase (B-specific) (EC 1.1.1.50), AKR1C4 (P17516). Source: Structural and functional comparison of two human liver dihydrodiol dehydrogenases associated with 3 alpha-hydroxysteroid dehydrogenase activity (PMID 1554355).
  reverse direction; tissue liver; rate law Michaelis-Menten; pH 7.4, 25 °C; concentration(NADPH) 0.0001 M, kcat 0.02333 s^-1, concentration(7alpha-Hydroxy-5beta-cholestan-3-one) 5e-06 M
Rattus norvegicus: 3alpha-hydroxysteroid dehydrogenase (A-specific) (EC 1.1.1.213), Akr1c9 (P23457). Source: Identification of 7 alpha,12 alpha-dihydroxy-5 beta-cholestan-3-one 3 alpha-hydroxysteroid dehydrogenase (PMID 3459552).
  reverse direction; tissue liver; rate law Michaelis-Menten; recombinant; pH 7.4, 30 °C; kcat/Km(7alpha-Hydroxy-5beta-cholestan-3-one) 2.283e+04 M^-1 s^-1, concentration(7alpha-Hydroxy-5beta-cholestan-3-one) 0 to 0.0001 M, Km(7alpha-Hydroxy-5beta-cholestan-3-one) 1.03e-05 M, concentration(NADPH) 0.0001 M, kcat 0.235 s^-1
  forward direction; tissue liver; rate law Michaelis-Menten; recombinant; pH 7.4, 30 °C; concentration(3alpha,7alpha-Dihydroxy-5beta-cholestane) 0 to 0.0001 M, concentration(NADP+) 0.0001 M, kcat/Km(3alpha,7alpha-Dihydroxy-5beta-cholestane) 2833 M^-1 s^-1, Km(3alpha,7alpha-Dihydroxy-5beta-cholestane) 2.13e-05 M, kcat 0.06167 s^-1
  reverse direction; tissue liver; inhibited by Indomethacin; rate law Inhibition; recombinant; pH 7.4, 30 °C; concentration(7alpha-Hydroxy-5beta-cholestan-3-one) 0 to 0.0001 M, kcat 0.235 s^-1, Km(7alpha-Hydroxy-5beta-cholestan-3-one) 1.03e-05 M, concentration(NADPH) 0.0001 M, Ki(Indomethacin) 1.5e-06 M
  reverse direction; tissue liver; inhibited by Dexamethasone; rate law Inhibition; recombinant; pH 7.4, 30 °C; Km(7alpha-Hydroxy-5beta-cholestan-3-one) 1.03e-05 M, kcat 0.235 s^-1, concentration(NADPH) 0.0001 M, concentration(7alpha-Hydroxy-5beta-cholestan-3-one) 0 to 0.0001 M, Ki(Dexamethasone) 1.89e-05 M

Reaction: NADP+ + 3alpha,7alpha-Dihydroxy-5beta-cholestane <-> H+ + NADPH + 7alpha-Hydroxy-5beta-cholestan-3-one (SABIO-RK)